cmk1
Schizosaccharomyces pombe, Gene Ontology annotations (PomBase)

Regulator gene: SPACUNK12.02c, calcium/calmodulin-dependent protein kinase Cmk1

Targets (1):
- prz1 (SPAC4G8.13c), calcineurin-responsive transcription factor Prz1: target of protein kinase activity, mutant phenotype, during or as part of negative regulation of calcineurin-mediated signaling, PMID 25081204
